The constructed network included a main connected component and 9 isolated nodes (DEGs)
Assessment of Cytokine-Mediated Signaling Pathway Dysregulation in Arm Skin After CO2 Laser Therapy. Mohammad Rostami-Nejad, et al. J Lasers Med Sci. 2019 Autumn;10(4):257-263. PMC6885903, F4

The constructed network included a main connected component and 9 isolated nodes (DEGs). The main connected component, namely the network contained 169 interacted genes (see ). The network was a scale-free network and therefore it was possible to introduce a limited number of genes that were important relative to the others. These crucial genes can be identified via the centrality analysis of the network. Based on the degree value, 10% of the top queried DEGs including STAT1, MX1, ISG15, OAS1, IFIT1, IRF8, and OASL were determined as hubs. Two DEGs, namely OAS2 and RSAD2 which had a degree value near the last hubs, were also added to the hub nodes (see ). Similar to the hubs, the bottlenecks were identified based on betweenness centrality and are tabulated in . The connections between the hubs and the bottlenecks are shown in the illustrated sub-network in . The number of links and kinds of neighbors in this sub-network are different. Since gene ontology can provide useful information about the roles of the central nodes, the related biological terms were determined for the central genes. As it is shown in , except SAMSN1, the other hubs and bottlenecks were related to the relevant biological terms. The biological terms are shown in and in more details. The terms were extracted from KEGG, REACTOME_Pathways, GO_Cellular Component-EBI-UniProt-GOA, and GO_Biological PROCESS-EBI-UniProt-GOA (27.02.2019) via Clue GO v2.5.4.
